Reaction: PMF (MNXM01) [side 1] + D-erythrose (MNXM737002) [side 1] = PMF (MNXM01) [side 2] + D-erythrose (MNXM737002) [side 2]
Mass and charge balanced. Transport between compartments.
Compounds:
- PMF (MNXM01; mnx:PMF), H, charge 1, SMILES [H+]
- D-erythrose (MNXM737002; chebi:27904), C4H8O4, charge 0, SMILES O=C[C@H](O)[C@H](O)CO

The same reaction in each source database:
- ModelSEED: H+ [outside] + D-Erythrose [outside] = H+ [inside] + D-Erythrose [inside]

Names: TRANS-RXNAVI-26524.ce.brachyexp.ERYTHROSE_ERYTHROSE

Source identifiers: ModelSEED rxn29638
MetaNetX MNXR178924
